Hexose metabolism in Escherichia coli (strain K12)

Class: Carbohydrate metabolism

Member: Aldose 1-epimerase, gene galM (b0756), UniProt P0A9C3, EC 5.1.3.3
  alpha-D-glucose = beta-D-glucose [RHEA:10264]
  Location: Cytoplasm
Member: Probable sulfoquinovose mutarotase, gene yihR (b3879), UniProt P32139, EC 5.1.3.43
  6-sulfo-alpha-D-quinovose = 6-sulfo-beta-D-quinovose [RHEA:59228]
  Evidence for the pathway: by similarity
